A KEGG ortholog group

[Reactions catalysed]
  (R)-Acetoin + NAD+ <=> Diacetyl + NADH + H+ (R02855)
  (R,R)-Butane-2,3-diol + NAD+ <=> (R)-Acetoin + NADH + H+ (R02946)
  (S,S)-Butane-2,3-diol + NAD+ <=> (S)-Acetoin + NADH + H+ (R03707)
  Diacetyl + NADH + H+ <=> (S)-Acetoin + NAD+ (R09078)
  meso-2,3-Butanediol + NAD+ <=> (R)-Acetoin + NADH + H+ (R10505)

[Pathways]
  Butanoate metabolism (map00650)
  Biosynthesis of secondary metabolites (map01110)

[Functional classification]
  Enzymes > 1. Oxidoreductases > 1.1  Acting on the CH-OH group of donors > 1.1.1  With NAD+ or NADP+ as acceptor > 1.1.1.76  (S,S)-butanediol dehydrogenase
  Enzymes > 1. Oxidoreductases > 1.1  Acting on the CH-OH group of donors > 1.1.1  With NAD+ or NADP+ as acceptor > 1.1.1.304  diacetyl reductase [(S)-acetoin forming]

The ortholog described above: meso-butanediol dehydrogenase / (S,S)-butanediol dehydrogenase / diacetyl reductase
KEGG ortholog K03366
Symbol: butA, budC
EC: 1.1.1.-, 1.1.1.76, 1.1.1.304

[Genes in model organisms]
  Pseudomonas aeruginosa PAO1: PA4148

[Cross-references]
  COG: COG1028
  GO: 0047512 0052588

[References]
  Gonzalez E et al. Characterization of a (2R,3R)-2,3-butanediol dehydrogenase as the Saccharomyces cerevisiae YAL060W gene product. Disruption and induction of the gene. J Biol Chem 275:35876-85 (2000) doi:10.1074/jbc.M003035200
  Takusagawa Y et al. Purification and characterization of L-2,3-butanediol dehydrogenase of Brevibacterium saccharolyticum C-1012 expressed in Escherichia coli. Biosci Biotechnol Biochem 65:1876-8 (2001) doi:10.1271/bbb.65.1876
  Garcia-Quintans N et al. Activation of the diacetyl/acetoin pathway in Lactococcus lactis subsp. lactis bv. diacetylactis CRL264 by acidic growth. Appl Environ Microbiol 74:1988-96 (2008) doi:10.1128/AEM.01851-07
